5-iodosalicylic acid
Homo sapiens, Comparative Toxicogenomics Database, MeSH C017429

5-iodosalicylic acid results in decreased activity of protein:
- NAT1 (PMID 15450435)
